# Heme-binding protein 2 (gene HEBP2, UniProt Q9Y5Z4, HMDBP08655, locus 6q24); also called PP23, Placental protein 23, Protein SOUL

Organism: Homo sapiens
Location: Cytoplasm; Mitochondrion
Specific function: Can promote mitochondrial permeability transition and facilitate necrotic cell death under different types of stress conditions
Domains: SOUL (PF04832)

## Associated metabolites
Heme

## References
PMID 14574404, PMID 15489334, PMID 19690332, PMID 19413330, PMID 10640688, PMID 11827465, PMID 2018407, PMID 17098234